A KEGG ortholog group

Name of this ortholog: small nucleolar RNA SNOR26
KEGG ortholog K28492
Symbol: SNOR26

Genes in model organisms:
- Arabidopsis thaliana (thale cress): AT2G08910
